slnr (ZFIN:ZDB-GENE-150701-3)
Organism: Danio rerio
Type: Gene Ontology causal activity model

Annotated activities:
- ZDB-GENE-150701-3 acts causally upstream of or within habituation [mutant phenotype: PMID 25754827]